Simplified flavonoid biosynthetic pathway showing steps specific to the biosynthesis of flavonols (VvFLS), proanthocyanidins (VvLAR and VvANR), and anthocyanins (VvGST); genes included in expression analysis are in bold type
Impact of diurnal temperature variation on grape berry development, proanthocyanidin accumulation, and the expression of flavonoid pathway genes. Seth D. Cohen, et al. J Exp Bot. 2012 Apr;63(7):2655-2665. PMC3346226, Fig. 1

Possible Homo sapiens genes, matched automatically to the figure's text: GSTM2, GSTA5, GSTA3, GSTO2, GSTM3, PTPRF, GSTA1, GSTM5, GSTA4, GSTA2, GSTM1, LYST, GSTO1, GSTM4, GSTT2B, GSTK1, GSTZ1, GSTT2, GSTP1
